AQP9 (Homo sapiens): relations recorded in Comparative Toxicogenomics Database (part 1 of 5)
Gene-to-gene relations here were derived automatically, often by joining two papers through a shared chemical. They need not mean that one gene acts on the other.

AQP9 catalyses a step that follows the step catalysed by CTSLP8 [PMID 9733774, 28798983, 34510316]; DEK [PMID 9733774, 28558019, 28798983]; G3BP1 [PMID 9733774, 28798983, 35945655]; NR1I3 [PMID 9733774, 28798983, 32428594]; PKM [PMID 9733774, 22574221, 28798983]; YWHAZ [PMID 9733774, 28798983, 35945655].
AQP9 catalyses a step that precedes the step catalysed by AS3MT [PMID 11972053, 19341753, 22005461, 22868225, 22955273, 25194983 and 2 more]; N6AMT1 [PMID 11972053, 19341753, 21193388].
AQP9 changes the state of A1CF [PMID 15336539, 16968895, 19100828, 23563754, 25953102, 26598702]; AAGAB [PMID 11972053, 19341753, 32406909]; AAMDC [PMID 11972053, 19341753, 32406909]; AAMP [PMID 15336539, 16968895, 19100828, 23563754, 25953102, 26598702]; AARS1 [PMID 11972053, 19341753, 32406909]; AARSD1 [PMID 11972053, 19341753, 32406909]; AASDHPPT [PMID 11972053, 19341753, 32406909]; ABCA3 [PMID 11972053, 19341753, 32406909]; ABCA4 [PMID 11972053, 19341753, 32406909]; ABCC4 [PMID 11972053, 19341753, 32406909]; ABHD12B [PMID 15336539, 16968895, 19100828, 23563754, 25953102, 26598702]; ABHD2 [PMID 11972053, 19341753, 32406909]; ABHD5 [PMID 15336539, 16968895, 19100828, 23563754, 25953102, 26598702]; ABI3BP [PMID 11972053, 19341753, 32406909]; ABL1 [PMID 15336539, 16968895, 19100828, 23563754, 24129092, 25953102 and 1 more]; ABL2 [PMID 11972053, 19341753, 32406909]; ABLIM1 [PMID 11972053, 19341753, 32406909]; ABLIM3 [PMID 11972053, 19341753, 32406909]; ABRACL [PMID 11972053, 19341753, 32406909]; ACACA [PMID 11972053, 19341753, 32406909]; ACACB [PMID 11972053, 19341753, 32406909]; ACAP2 [PMID 11972053, 19341753, 32406909]; ACAT1 [PMID 11972053, 19341753, 32406909]; ACBD5 [PMID 11972053, 19341753, 32406909]; ACE2 [PMID 11972053, 19341753, 32406909].
AQP9 changes the state of ACOD1 [PMID 11972053, 19341753, 32406909]; ACOT7 [PMID 11972053, 19341753, 32406909]; ACOT9 [PMID 11972053, 19341753, 32406909]; ACOX1 [PMID 15336539, 16968895, 19100828, 23563754, 25953102, 26598702]; ACP1 [PMID 11972053, 19341753, 32406909]; ACSBG1 [PMID 15336539, 16968895, 19100828, 23563754, 25953102, 26598702]; ACSL4 [PMID 11972053, 19341753, 32406909]; ACTB [PMID 11972053, 19341753, 32406909]; ACTL6A [PMID 11972053, 19341753, 32406909]; ACTN4 [PMID 11972053, 19341753, 32406909]; ACTR6 [PMID 11972053, 19341753, 32406909]; ACTR8 [PMID 11972053, 19341753, 32406909]; ACTRT3 [PMID 11972053, 19341753, 32406909]; ACVR1 [PMID 11972053, 19341753, 32406909]; ACYP2 [PMID 11972053, 19341753, 32406909]; ADAM11 [PMID 11972053, 19341753, 32406909]; ADAMTS20 [PMID 11972053, 19341753, 32406909]; ADAMTS6 [PMID 11972053, 19341753, 32406909]; ADAMTSL3 [PMID 11972053, 19341753, 32406909]; ADAT3 [PMID 15336539, 16968895, 19100828, 23563754, 25953102, 26598702]; ADCY7 [PMID 11972053, 19341753, 32406909]; ADD3 [PMID 11972053, 19341753, 32406909]; ADGRV1 [PMID 11972053, 19341753, 32406909]; ADH1B [PMID 15336539, 16968895, 19100828, 23563754, 25953102, 26598702]; ADH5 [PMID 15336539, 16968895, 19100828, 23563754, 25953102, 26598702].
AQP9 changes the state of ADISSP [PMID 11972053, 19341753, 32406909]; ADK [PMID 11972053, 19341753, 32406909]; ADM [PMID 11972053, 19341753, 32406909]; ADM5 [PMID 11972053, 19341753, 32406909]; ADPRHL1 [PMID 11972053, 19341753, 32406909]; ADPRM [PMID 11972053, 19341753, 32406909]; ADSL [PMID 15336539, 16968895, 19100828, 23563754, 25953102, 26598702]; AFAP1 [PMID 11972053, 19341753, 32406909]; AFDN [PMID 11972053, 19341753, 32406909]; AFF1 [PMID 11972053, 19341753, 32406909]; AFF4 [PMID 11972053, 19341753, 32406909]; AFG1L [PMID 11972053, 19341753, 32406909]; AFG2A [PMID 11972053, 19341753, 32406909]; AGO2 [PMID 15336539, 16968895, 19100828, 23563754, 25953102, 29662624]; AGO3 [PMID 11972053, 19341753, 32406909]; AHCTF1 [PMID 11972053, 19341753, 32406909]; AHCY [PMID 11972053, 19341753, 32406909]; AHCYL2 [PMID 15336539, 16968895, 19100828, 23563754, 25953102, 26598702]; AHNAK [PMID 11972053, 19341753, 32406909]; AHNAK2 [PMID 11972053, 19341753, 32406909]; AIDA [PMID 11972053, 19341753, 32406909]; AIG1 [PMID 11972053, 19341753, 32406909]; AK2 [PMID 11972053, 19341753, 32406909]; AKAP10 [PMID 11972053, 19341753, 32406909]; AKAP12 [PMID 11972053, 19341753, 32406909].
AQP9 changes the state of AKAP6 [PMID 11972053, 19341753, 32406909]; AKIRIN2 [PMID 11972053, 19341753, 32406909]; AKR1A1 [PMID 15336539, 16968895, 19100828, 23563754, 25953102, 26598702]; AKR1C1 [PMID 15336539, 16968895, 19100828, 23563754, 25953102, 26598702]; AKR1C2 [PMID 15336539, 16968895, 19100828, 23563754, 25953102, 26598702]; AKR1C3 [PMID 15336539, 16968895, 19100828, 23563754, 25953102, 26598702]; AKR1C4 [PMID 15336539, 16968895, 19100828, 23563754, 25953102, 26598702]; AKR7A3 [PMID 15336539, 16968895, 19100828, 23563754, 25953102, 26598702]; AKT1 [PMID 15336539, 16968895, 18566239, 19100828, 21655183, 23563754 and 1 more]; ALB [PMID 15336539, 16968895, 19100828, 23563754, 25863441, 25953102]; ALDH1A1 [PMID 15336539, 16968895, 19100828, 23563754, 25953102, 26598702]; ALDH1A3 [PMID 15336539, 16968895, 19100828, 23563754, 25953102, 26598702]; ALDH3B1 [PMID 11972053, 19341753, 32406909]; ALDH4A1 [PMID 15336539, 16968895, 19100828, 23563754, 25953102, 26598702]; ALDH7A1 [PMID 11972053, 19341753, 32406909]; ALDH9A1 [PMID 11972053, 19341753, 32406909]; ALDOA [PMID 11972053, 19341753, 32406909]; ALDOC [PMID 15336539, 16968895, 19100828, 23563754, 25953102, 26598702]; ALKBH4 [PMID 15336539, 16968895, 19100828, 23563754, 25953102, 26598702]; ALKBH7 [PMID 11972053, 19341753, 32406909]; ALMS1 [PMID 11972053, 19341753, 32406909]; ALPK1 [PMID 11972053, 19341753, 32406909]; AMD1 [PMID 15336539, 16968895, 19100828, 23563754, 25953102, 26598702]; AMMECR1 [PMID 11972053, 19341753, 32406909]; AMN1 [PMID 11972053, 19341753, 32406909].
AQP9 changes the state of AMOTL1 [PMID 11972053, 19341753, 32406909]; AMOTL2 [PMID 11972053, 19341753, 32406909]; AMZ2 [PMID 11972053, 19341753, 32406909]; ANAPC1 [PMID 11972053, 19341753, 32406909]; ANKDD1A [PMID 11972053, 19341753, 32406909]; ANKEF1 [PMID 11972053, 19341753, 32406909]; ANKFY1 [PMID 11972053, 19341753, 32406909]; ANKHD1 [PMID 15336539, 16968895, 19100828, 23563754, 25953102, 26598702]; ANKIB1 [PMID 11972053, 19341753, 32406909]; ANKRD13C [PMID 11972053, 19341753, 32406909]; ANKRD20A5P [PMID 15336539, 16968895, 19100828, 23563754, 25953102, 26598702]; ANKRD28 [PMID 11972053, 19341753, 32406909]; ANKRD36 [PMID 11972053, 19341753, 32406909]; ANKRD36B [PMID 11972053, 19341753, 32406909]; ANKRD39 [PMID 15336539, 16968895, 19100828, 23563754, 25953102, 26598702]; ANKRD40 [PMID 15336539, 16968895, 19100828, 23563754, 25953102, 26598702]; ANKRD50 [PMID 11972053, 19341753, 32406909]; ANKRD52 [PMID 11972053, 19341753, 32406909]; ANKS1A [PMID 11972053, 15336539, 16968895, 19100828, 19341753, 23563754 and 3 more]; ANLN [PMID 11972053, 19341753, 32406909]; ANO6 [PMID 11972053, 19341753, 32406909]; ANPEP [PMID 11972053, 19341753, 32406909]; ANXA11 [PMID 15336539, 16968895, 19100828, 23563754, 25953102, 26598702]; ANXA2R [PMID 15336539, 16968895, 19100828, 23563754, 25953102, 26598702]; ANXA4 [PMID 11972053, 19341753, 32406909].
AQP9 changes the state of ANXA9 [PMID 15336539, 16968895, 19100828, 23563754, 25953102, 26598702]; AP1G1 [PMID 11972053, 19341753, 32406909]; AP2B1 [PMID 11972053, 15336539, 16968895, 19100828, 19341753, 23563754 and 3 more]; AP2S1 [PMID 11972053, 19341753, 32406909]; AP3S1 [PMID 11972053, 19341753, 32406909]; AP4E1 [PMID 11972053, 19341753, 32406909]; APBB2 [PMID 11972053, 19341753, 32406909]; APC [PMID 11972053, 19341753, 32406909]; APEX1 [PMID 11972053, 19341753, 32406909]; APOBEC3B [PMID 11972053, 19341753, 32406909]; APOE [PMID 15336539, 16968895, 19100828, 23563754, 25953102, 26598702]; APOL2 [PMID 11972053, 19341753, 32406909]; APOL6 [PMID 11972053, 19341753, 32406909]; APRT [PMID 11972053, 19341753, 32406909]; APTX [PMID 11972053, 15336539, 16968895, 19100828, 19341753, 23563754 and 3 more]; AQR [PMID 11972053, 19341753, 32406909]; AR [PMID 11972053, 15336539, 16968895, 19100828, 19131511, 19341753 and 3 more]; ARAP2 [PMID 11972053, 19341753, 32406909]; ARF3 [PMID 11972053, 19341753, 32406909]; ARF5 [PMID 11972053, 19341753, 32406909]; ARFGAP3 [PMID 15336539, 16968895, 19100828, 23563754, 25953102, 26598702]; ARFGEF1 [PMID 11972053, 19341753, 32406909]; ARFGEF2 [PMID 11972053, 19341753, 32406909]; ARFIP1 [PMID 11972053, 19341753, 32406909]; ARHGAP11A [PMID 11972053, 19341753, 32406909].
AQP9 changes the state of ARHGAP17 [PMID 11972053, 19341753, 32406909]; ARHGAP21 [PMID 11972053, 19341753, 32406909]; ARHGAP26 [PMID 11972053, 19341753, 32406909]; ARHGAP27P1 [PMID 11972053, 19341753, 32406909]; ARHGAP29 [PMID 11972053, 19341753, 32406909]; ARHGAP31 [PMID 11972053, 19341753, 32406909]; ARHGAP35 [PMID 11972053, 19341753, 32406909]; ARHGDIB [PMID 11972053, 19341753, 32406909]; ARHGEF12 [PMID 11972053, 19341753, 32406909]; ARHGEF28 [PMID 11972053, 19341753, 32406909]; ARHGEF6 [PMID 11972053, 19341753, 32406909]; ARHGEF7 [PMID 11972053, 19341753, 32406909]; ARID1B [PMID 11972053, 19341753, 32406909]; ARID5B [PMID 11972053, 19341753, 32406909]; ARIH1 [PMID 11972053, 19341753, 32406909]; ARL14EPL [PMID 11972053, 19341753, 32406909]; ARL3 [PMID 11972053, 19341753, 32406909]; ARL4D [PMID 11972053, 19341753, 32406909]; ARL6IP1 [PMID 11972053, 19341753, 32406909]; ARL6IP6 [PMID 11972053, 19341753, 32406909]; ARL8B [PMID 15336539, 16968895, 19100828, 23563754, 25953102, 26598702]; ARPC3 [PMID 11972053, 15336539, 16968895, 19100828, 19341753, 23563754 and 3 more]; ARPC5L [PMID 11972053, 19341753, 32406909]; AS3MT [PMID 11972053, 15336539, 16968895, 19100828, 19341753, 22955273 and 4 more]; ASAP1 [PMID 11972053, 19341753, 32406909].
AQP9 changes the state of ASAP2 [PMID 11972053, 19341753, 32406909]; ASB11 [PMID 15336539, 16968895, 19100828, 23563754, 25953102, 26598702]; ASB3 [PMID 11972053, 19341753, 32406909]; ASB9 [PMID 11972053, 15336539, 16968895, 19100828, 19341753, 23563754 and 3 more]; ASCC3 [PMID 11972053, 19341753, 32406909]; ASF1B [PMID 11972053, 19341753, 32406909]; ASRGL1 [PMID 11972053, 15336539, 16968895, 19100828, 19341753, 23563754 and 3 more]; ATAD1 [PMID 11972053, 19341753, 32406909]; ATAD2 [PMID 11972053, 19341753, 32406909]; ATE1 [PMID 11972053, 19341753, 32406909]; ATF4 [PMID 11972053, 19341753, 32406909]; ATF6 [PMID 11972053, 19341753, 22959463]; ATF7IP [PMID 11972053, 19341753, 32406909]; ATG12 [PMID 11972053, 15336539, 16968895, 19100828, 19341753, 23563754 and 3 more]; ATG2B [PMID 11972053, 19341753, 32406909]; ATG4C [PMID 11972053, 19341753, 32406909]; ATG5 [PMID 15336539, 16968895, 19100828, 23563754, 25953102, 28978663]; ATIC [PMID 11972053, 19341753, 32406909]; ATM [PMID 11972053, 19341753, 32406909]; ATOX1 [PMID 11972053, 19341753, 32406909]; ATP11A [PMID 11972053, 19341753, 32406909]; ATP11C [PMID 11972053, 19341753, 32406909]; ATP2B4 [PMID 11972053, 19341753, 32406909]; ATP2C1 [PMID 11972053, 19341753, 32406909]; ATP5F1C [PMID 11972053, 19341753, 32406909].
AQP9 changes the state of ATP5F1E [PMID 11972053, 19341753, 32406909]; ATP5IF1 [PMID 11972053, 19341753, 32406909]; ATP5MC1 [PMID 11972053, 19341753, 32406909]; ATP5MC2 [PMID 11972053, 19341753, 32406909]; ATP5MC3 [PMID 11972053, 19341753, 32406909]; ATP5ME [PMID 11972053, 19341753, 32406909]; ATP5MG [PMID 11972053, 19341753, 32406909]; ATP5MJ [PMID 11972053, 19341753, 32406909]; ATP5MK [PMID 11972053, 19341753, 32406909]; ATP5PB [PMID 11972053, 19341753, 32406909]; ATP5PD [PMID 11972053, 19341753, 32406909]; ATP5PO [PMID 11972053, 19341753, 32406909]; ATP6V0C [PMID 11972053, 19341753, 32406909]; ATP6V1D [PMID 11972053, 19341753, 32406909]; ATP6V1E1 [PMID 11972053, 15336539, 16968895, 19100828, 19341753, 23563754 and 3 more]; ATP6V1F [PMID 11972053, 19341753, 32406909]; ATP8B2 [PMID 11972053, 19341753, 32406909]; ATP9A [PMID 11972053, 19341753, 32406909]; ATP9B [PMID 11972053, 19341753, 32406909]; ATRAID [PMID 11972053, 19341753, 32406909]; ATRN [PMID 11972053, 19341753, 32406909]; ATXN10 [PMID 11972053, 19341753, 32406909]; ATXN1L [PMID 11972053, 19341753, 32406909]; AURKAIP1 [PMID 11972053, 19341753, 32406909]; AURKB [PMID 11972053, 19341753, 32406909].
AQP9 changes the state of AURKC [PMID 15336539, 16968895, 19100828, 23563754, 25953102, 26598702]; AVEN [PMID 11972053, 19341753, 32406909]; AXL [PMID 11972053, 19341753, 32406909]; AZIN1 [PMID 11972053, 19341753, 32406909]; B4GALT3 [PMID 11972053, 19341753, 32406909]; BABAM1 [PMID 15336539, 16968895, 19100828, 23563754, 25953102, 26598702]; BACH1 [PMID 11972053, 18550526, 19341753, 32406909]; BAG2 [PMID 11972053, 19341753, 32406909]; BAHCC1 [PMID 11972053, 19341753, 32406909]; BAMBI [PMID 11972053, 19341753, 32406909]; BANF1 [PMID 11972053, 19341753, 32406909]; BANK1 [PMID 11972053, 19341753, 32406909]; BAX [PMID 11972053, 15131059, 15336539, 15735709, 16020671, 16968895 and 7 more]; BCAR1 [PMID 15336539, 16968895, 19100828, 23563754, 25953102, 26598702]; BCAS2 [PMID 11972053, 19341753, 32406909]; BCCIP [PMID 15336539, 16968895, 19100828, 23563754, 25953102, 26598702]; BCL2 [PMID 11739184, 15336539, 15761769, 16968895, 17374990, 18412143 and 4 more]; BCL2L11 [PMID 15336539, 16968895, 19100828, 23563754, 24956101, 25953102]; BCL2L12 [PMID 15336539, 16968895, 19100828, 23563754, 25953102, 26598702]; BCL9 [PMID 11972053, 19341753, 32406909]; BCLAF1 [PMID 11972053, 19341753, 32406909]; BCOR [PMID 11972053, 19341753, 32406909]; BCR [PMID 11972053, 15336539, 16968895, 19100828, 19341753, 23563754 and 3 more]; BCS1L [PMID 11972053, 19341753, 32406909]; BDH2 [PMID 15336539, 16968895, 19100828, 23563754, 25953102, 26598702].
AQP9 changes the state of BECN1 [PMID 15336539, 16968895, 19100828, 23563754, 25953102, 33070465]; BET1 [PMID 11972053, 19341753, 32406909]; BICC1 [PMID 11972053, 19341753, 32406909]; BICRAL [PMID 11972053, 19341753, 32406909]; BID [PMID 10648417, 10721769, 12148893, 12684647, 12851490, 12975549 and 29 more]; BIRC5 [PMID 11972053, 19341753, 32406909]; BIRC6 [PMID 11972053, 19341753, 32406909]; BIRC7 [PMID 15336539, 16968895, 19100828, 23563754, 25953102, 26598702]; BLM [PMID 11972053, 19341753, 32406909]; BLOC1S1 [PMID 11972053, 19341753, 32406909]; BLOC1S3 [PMID 11972053, 19341753, 32406909]; BLTP1 [PMID 11972053, 19341753, 32406909]; BLTP3A [PMID 11972053, 19341753, 32406909]; BLTP3B [PMID 11972053, 19341753, 32406909]; BMPR2 [PMID 11972053, 19341753, 32406909]; BMS1P4 [PMID 11972053, 19341753, 32406909]; BMT2 [PMID 11972053, 19341753, 32406909]; BNC1 [PMID 11972053, 19341753, 32406909]; BNIP3 [PMID 11972053, 19341753, 32406909]; BOD1L1 [PMID 11972053, 19341753, 32406909]; BOLA3 [PMID 11972053, 19341753, 32406909]; BPGM [PMID 11972053, 19341753, 32406909]; BPTF [PMID 11972053, 19341753, 32406909]; BRCA2 [PMID 11972053, 19341753, 32406909]; BRD1 [PMID 11972053, 19341753, 32406909].
AQP9 changes the state of BRD8 [PMID 11972053, 19341753, 32406909]; BRPF3 [PMID 11972053, 19341753, 32406909]; BRWD3 [PMID 11972053, 19341753, 32406909]; BST2 [PMID 11972053, 19341753, 32406909]; BTAF1 [PMID 11972053, 19341753, 32406909]; BTBD10 [PMID 11972053, 19341753, 32406909]; BTBD3 [PMID 11972053, 19341753, 32406909]; BTF3 [PMID 11972053, 19341753, 32406909]; BTF3L4 [PMID 11972053, 19341753, 32406909]; BTG1 [PMID 11972053, 19341753, 32406909]; BUB1B [PMID 11972053, 15336539, 16968895, 19100828, 19341753, 19781537 and 3 more]; BUB3 [PMID 11972053, 19341753, 32406909]; BUD23 [PMID 11972053, 19341753, 32406909]; C3 [PMID 11972053, 19341753, 32406909]; CA3 [PMID 15336539, 16968895, 19100828, 23563754, 25953102, 26598702]; CAB39 [PMID 11972053, 19341753, 32406909]; CAB39L [PMID 11972053, 19341753, 32406909]; CACNA1A [PMID 11972053, 19341753, 32406909]; CACYBP [PMID 11972053, 19341753, 32406909]; CALB2 [PMID 15336539, 16968895, 19100828, 23563754, 25953102, 26598702]; CALCOCO1 [PMID 11972053, 19341753, 32406909]; CALM1 [PMID 11972053, 19341753, 32406909]; CAMK2G [PMID 11972053, 19341753, 32406909]; CAMSAP2 [PMID 11972053, 19341753, 32406909]; CAPN1 [PMID 15336539, 16968895, 19100828, 23563754, 25258189, 25953102].
AQP9 changes the state of CAPN2 [PMID 11972053, 19341753, 32406909]; CAPNS1 [PMID 11972053, 19341753, 32406909]; CAPRIN1 [PMID 11972053, 19341753, 32406909]; CAPZA1 [PMID 11972053, 19341753, 32406909]; CARHSP1 [PMID 11972053, 19341753, 32406909]; CARS1 [PMID 15336539, 16968895, 19100828, 23563754, 25953102, 26598702]; CASK [PMID 11972053, 19341753, 32406909]; CASP1 [PMID 15336539, 16968895, 19100828, 23563754, 25953102]; CASP12 [PMID 15336539, 16968895, 19100828, 19695276, 21145380, 23563754 and 3 more]; CASP3 [PMID 10477740, 11146441, 11304686, 11739184, 11972053, 12148893 and 94 more]; CASP4 [PMID 15336539, 16968895, 19100828, 22922937, 23563754, 25258189 and 2 more]; CASP7 [PMID 11972053, 12480548, 15336539, 16968895, 19100828, 19341753 and 5 more]; CASP8 [PMID 15336539, 16434995, 16968895, 17145888, 17673311, 18359480 and 10 more]; CASP9 [PMID 11972053, 12480548, 15336539, 15688020, 16968895, 17374990 and 28 more]; CAST [PMID 11972053, 19341753, 32406909]; CATSPERZ [PMID 11972053, 19341753, 32406909]; CAV1 [PMID 11972053, 19341753, 32406909]; CAVIN4 [PMID 11972053, 19341753, 32406909]; CBFB [PMID 11972053, 19341753, 32406909]; CBL [PMID 11972053, 19341753, 32406909]; CBLB [PMID 11972053, 19341753, 32406909]; CBLL1 [PMID 11972053, 19341753, 32406909]; CBLN4 [PMID 15336539, 16968895, 19100828, 23563754, 25953102, 26598702]; CBR1 [PMID 11972053, 19341753, 32406909]; CBS [PMID 11972053, 19341753, 32406909].
AQP9 changes the state of CBX7 [PMID 11972053, 19341753, 32406909]; CBY1 [PMID 11972053, 19341753, 32406909]; CC2D2B [PMID 15336539, 16968895, 19100828, 23563754, 25953102, 26598702]; CCDC115 [PMID 11972053, 19341753, 32406909]; CCDC117 [PMID 11972053, 19341753, 32406909]; CCDC127 [PMID 11972053, 19341753, 32406909]; CCDC167 [PMID 11972053, 19341753, 32406909]; CCDC169 [PMID 11972053, 19341753, 32406909]; CCDC28A [PMID 11972053, 19341753, 32406909]; CCDC34 [PMID 11972053, 19341753, 32406909]; CCDC43 [PMID 11972053, 19341753, 32406909]; CCDC59 [PMID 11972053, 19341753, 32406909]; CCDC6 [PMID 15336539, 16968895, 19100828, 23563754, 25953102, 26598702]; CCDC69 [PMID 11972053, 19341753, 32406909]; CCDC90B [PMID 11972053, 19341753, 32406909]; CCDC92 [PMID 15336539, 16968895, 19100828, 23563754, 25953102, 26598702]; CCDC93 [PMID 11972053, 19341753, 32406909]; CCL18 [PMID 15336539, 16968895, 18424721, 19100828, 23563754, 25953102]; CCL26 [PMID 11972053, 19341753, 32406909]; CCNA2 [PMID 11972053, 19341753, 32406909]; CCNB2 [PMID 11972053, 19341753, 32406909]; CCND3 [PMID 11972053, 19341753, 32406909]; CCNDBP1 [PMID 11972053, 19341753, 32406909]; CCNE1 [PMID 10850458, 15336539, 16968895, 19100828, 23563754, 25953102]; CCNH [PMID 11972053, 19341753, 32406909].
AQP9 changes the state of CCNYL2 [PMID 11972053, 19341753, 32406909]; CCP110 [PMID 11972053, 19341753, 32406909]; CCSAP [PMID 11972053, 19341753, 32406909]; CCSER2 [PMID 11972053, 19341753, 32406909]; CCT2 [PMID 11972053, 19341753, 32406909]; CCT4 [PMID 11972053, 19341753, 32406909]; CCT5 [PMID 11972053, 19341753, 32406909]; CCT7 [PMID 11972053, 15336539, 16968895, 19100828, 19341753, 23563754 and 3 more]; CCT8 [PMID 11972053, 15336539, 16968895, 19100828, 19341753, 23563754 and 3 more]; CD24 [PMID 11972053, 19341753, 32406909]; CD2AP [PMID 11972053, 19341753, 32406909]; CDA [PMID 11972053, 19341753, 32406909]; CDAN1 [PMID 11972053, 19341753, 32406909]; CDC14A [PMID 11972053, 19341753, 32406909]; CDC14B [PMID 11972053, 19341753, 32406909]; CDC20 [PMID 11972053, 15336539, 16968895, 19100828, 19341753, 19781537 and 3 more]; CDC42 [PMID 11972053, 19341753, 32406909]; CDC42BPA [PMID 11972053, 19341753, 32406909]; CDC42BPB [PMID 11972053, 19341753, 32406909]; CDC42EP3 [PMID 11972053, 19341753, 32406909]; CDC42EP4 [PMID 11972053, 19341753, 32406909]; CDC45 [PMID 11972053, 19341753, 32406909]; CDCA2 [PMID 11972053, 19341753, 32406909]; CDCA5 [PMID 11972053, 19341753, 32406909]; CDCA8 [PMID 11972053, 19341753, 32406909].
AQP9 changes the state of CDH1 [PMID 11972053, 19341753, 31773452]; CDH8 [PMID 11972053, 19341753, 32406909]; CDK1 [PMID 10850458, 15336539, 16968895, 19100828, 23563754, 25953102]; CDK12 [PMID 11972053, 19341753, 32406909]; CDK14 [PMID 11972053, 19341753, 32406909]; CDK17 [PMID 11972053, 19341753, 32406909]; CDK2 [PMID 12480548, 15336539, 16968895, 19100828, 23563754, 25953102]; CDK2AP1 [PMID 11972053, 19341753, 32406909]; CDK2AP2 [PMID 11972053, 19341753, 32406909]; CDK5 [PMID 11972053, 19341753, 32406909]; CDK5R1 [PMID 11972053, 18242949, 19341753]; CDK5RAP2 [PMID 11972053, 19341753, 32406909]; CDK6 [PMID 10850458, 11972053, 15336539, 16968895, 19100828, 19341753 and 3 more]; CDK9 [PMID 11972053, 19341753, 32406909]; CDKL5 [PMID 11972053, 19341753, 32406909]; CDKN1A [PMID 10850458, 11972053, 12480548, 15336539, 16968895, 18210215 and 6 more]; CDKN2A [PMID 11972053, 19341753, 32406909]; CDKN2AIPNL [PMID 11972053, 19341753, 32406909]; CDKN2C [PMID 11972053, 19341753, 32406909]; CDKN3 [PMID 11972053, 19341753, 32406909]; CDNF [PMID 15336539, 16968895, 19100828, 23563754, 25953102, 26598702]; CEBPB [PMID 11972053, 15336539, 16008523, 16968895, 19100828, 19341753 and 3 more]; CEBPG [PMID 11972053, 19341753, 32406909]; CELA1 [PMID 15336539, 16968895, 19100828, 23563754, 25953102, 26598702]; CELSR1 [PMID 11972053, 19341753, 32406909].
AQP9 changes the state of CENPA [PMID 11972053, 19341753, 32406909]; CENPE [PMID 11972053, 19341753, 32406909]; CENPF [PMID 11972053, 19341753, 32406909]; CENPH [PMID 11972053, 19341753, 32406909]; CENPL [PMID 11972053, 19341753, 32406909]; CENPP [PMID 15336539, 16968895, 19100828, 23563754, 25953102, 26598702]; CENPW [PMID 11972053, 19341753, 32406909]; CEP112 [PMID 11972053, 19341753, 32406909]; CEP120 [PMID 11972053, 19341753, 32406909]; CEP135 [PMID 11972053, 19341753, 32406909]; CEP152 [PMID 11972053, 19341753, 32406909]; CEP170 [PMID 11972053, 19341753, 32406909]; CEP192 [PMID 11972053, 19341753, 32406909]; CEP20 [PMID 11972053, 19341753, 32406909]; CEP250 [PMID 11972053, 19341753, 32406909]; CEP350 [PMID 11972053, 19341753, 32406909]; CEP44 [PMID 11972053, 19341753, 32406909]; CEP83 [PMID 11972053, 19341753, 32406909]; CEP97 [PMID 11972053, 19341753, 32406909]; CERK [PMID 11972053, 19341753, 32406909]; CERS6 [PMID 11972053, 19341753, 32406909]; CERT1 [PMID 11972053, 19341753, 32406909]; CETN2 [PMID 11972053, 19341753, 32406909]; CETN3 [PMID 11972053, 19341753, 32406909]; CFAP20 [PMID 11972053, 19341753, 32406909].
AQP9 changes the state of CFAP97 [PMID 11972053, 19341753, 32406909]; CGNL1 [PMID 11972053, 19341753, 32406909]; CGRRF1 [PMID 11972053, 19341753, 32406909]; CH25H [PMID 11972053, 19341753, 32406909]; CHAC1 [PMID 11972053, 19341753, 32406909]; CHASERR [PMID 11972053, 19341753, 32406909]; CHCHD1 [PMID 11972053, 19341753, 32406909]; CHCHD2 [PMID 11972053, 19341753, 32406909]; CHCHD3 [PMID 11972053, 19341753, 32406909]; CHCHD4 [PMID 11972053, 19341753, 32406909]; CHCHD5 [PMID 11972053, 19341753, 32406909]; CHD2 [PMID 11972053, 19341753, 32406909]; CHD3 [PMID 11972053, 19341753, 32406909]; CHD6 [PMID 11972053, 19341753, 32406909]; CHD8 [PMID 11972053, 19341753, 32406909]; CHD9 [PMID 11972053, 19341753, 32406909]; CHFR [PMID 11972053, 19341753, 32406909]; CHM [PMID 11972053, 19341753, 32406909]; CHMP5 [PMID 11972053, 19341753, 32406909]; CHN1 [PMID 11972053, 19341753, 32406909]; CHORDC1 [PMID 11972053, 15336539, 16968895, 19100828, 19341753, 23563754 and 3 more]; CHP1 [PMID 11972053, 19341753, 32406909]; CHRDL1 [PMID 11972053, 19341753, 32406909]; CHST11 [PMID 11972053, 19341753, 32406909]; CHTF18 [PMID 11972053, 19341753, 32406909].
AQP9 changes the state of CHUK [PMID 11972053, 19341753, 33097607]; CIAO2A [PMID 11972053, 19341753, 32406909]; CIAO2B [PMID 11972053, 19341753, 32406909]; CIART [PMID 11972053, 19341753, 32406909]; CIR1 [PMID 11972053, 19341753, 32406909]; CIT [PMID 11972053, 19341753, 32406909]; CITED2 [PMID 11972053, 19341753, 32406909]; CKAP2L [PMID 11972053, 19341753, 32406909]; CKAP5 [PMID 11972053, 19341753, 32406909]; CKLF [PMID 11972053, 19341753, 32406909]; CKS1B [PMID 11972053, 19341753, 32406909]; CKS2 [PMID 11972053, 19341753, 32406909]; CLASP1 [PMID 11972053, 19341753, 32406909]; CLASP2 [PMID 11972053, 19341753, 32406909]; CLDN14 [PMID 11972053, 19341753, 32406909]; CLDN3 [PMID 11972053, 19341753, 32406909]; CLEC11A [PMID 11972053, 19341753, 32406909]; CLEC2B [PMID 11972053, 19341753, 32406909]; CLIC1 [PMID 11972053, 19341753, 32406909]; CLIC3 [PMID 15336539, 16968895, 19100828, 23563754, 25953102, 26598702]; CLIC4 [PMID 11972053, 19341753, 32406909]; CLIP1 [PMID 11972053, 19341753, 32406909]; CLIP2 [PMID 11972053, 19341753, 32406909]; CLNS1A [PMID 11972053, 19341753, 32406909]; CLPP [PMID 11972053, 19341753, 32406909].
AQP9 changes the state of CLPX [PMID 11972053, 19341753, 32406909]; CLTA [PMID 11972053, 19341753, 32406909]; CLTB [PMID 11972053, 19341753, 32406909]; CLTC [PMID 11972053, 19341753, 32406909]; CLTRN [PMID 11972053, 19341753, 32406909]; CMC1 [PMID 11972053, 19341753, 32406909]; CMSS1 [PMID 11972053, 19341753, 32406909]; CNBP [PMID 11972053, 19341753, 32406909]; CNIH4 [PMID 11972053, 19341753, 32406909]; CNKSR3 [PMID 11972053, 19341753, 32406909]; CNNM4 [PMID 15336539, 16968895, 19100828, 23563754, 25953102, 26598702]; CNOT1 [PMID 11972053, 19341753, 32406909]; CNOT2 [PMID 11972053, 19341753, 32406909]; CNOT6 [PMID 11972053, 19341753, 32406909]; CNOT9 [PMID 11972053, 15336539, 16968895, 19100828, 19341753, 23563754 and 3 more]; CNRIP1 [PMID 11972053, 19341753, 32406909]; CNST [PMID 11972053, 19341753, 32406909]; COA1 [PMID 11972053, 19341753, 32406909]; COA4 [PMID 11972053, 19341753, 32406909]; COA8 [PMID 11972053, 19341753, 32406909]; COG2 [PMID 11972053, 19341753, 32406909]; COG3 [PMID 11972053, 19341753, 32406909]; COG6 [PMID 11972053, 19341753, 32406909]; COL12A1 [PMID 11972053, 19341753, 32406909]; COL27A1 [PMID 11972053, 19341753, 32406909].
AQP9 changes the state of COL3A1 [PMID 11972053, 19341753, 32406909]; COL4A1 [PMID 11972053, 19341753, 32406909]; COL5A1 [PMID 11972053, 19341753, 32406909]; COL5A2 [PMID 11972053, 19341753, 32406909]; COL6A3 [PMID 11972053, 19341753, 32406909]; COMMD1 [PMID 11972053, 19341753, 32406909]; COMMD10 [PMID 11972053, 19341753, 32406909]; COMMD4 [PMID 11972053, 19341753, 32406909]; COMMD6 [PMID 11972053, 19341753, 32406909]; COMMD9 [PMID 11972053, 19341753, 32406909]; COPB1 [PMID 11972053, 19341753, 32406909]; COPRS [PMID 11972053, 19341753, 32406909]; COPS4 [PMID 11972053, 19341753, 32406909]; COPS6 [PMID 11972053, 19341753, 32406909]; COPS8 [PMID 11972053, 19341753, 32406909]; COPS9 [PMID 11972053, 19341753, 32406909]; COPZ1 [PMID 11972053, 19341753, 32406909]; COQ10B [PMID 11972053, 19341753, 32406909]; COQ2 [PMID 11972053, 19341753, 32406909]; COQ3 [PMID 11972053, 19341753, 32406909]; COQ5 [PMID 11972053, 19341753, 32406909]; CORO6 [PMID 15336539, 16968895, 19100828, 23563754, 25953102, 26598702]; COTL1 [PMID 11972053, 19341753, 32406909]; COX14 [PMID 11972053, 19341753, 32406909]; COX16 [PMID 11972053, 19341753, 32406909].
AQP9 changes the state of COX4I1 [PMID 11972053, 19341753, 32406909]; COX5A [PMID 11972053, 19341753, 32406909]; COX5B [PMID 11972053, 19341753, 32406909]; COX6A1 [PMID 11972053, 19341753, 32406909]; COX6B1 [PMID 11972053, 19341753, 32406909]; COX6B2 [PMID 15336539, 16968895, 19100828, 23563754, 25953102, 26598702]; COX6C [PMID 11972053, 19341753, 32406909]; COX7A2 [PMID 11972053, 19341753, 32406909]; COX7A2L [PMID 11972053, 19341753, 32406909]; COX7B [PMID 11972053, 19341753, 32406909]; COX7C [PMID 11972053, 19341753, 32406909]; COX8A [PMID 11972053, 19341753, 32406909]; CPEB2 [PMID 11972053, 19341753, 32406909]; CPEB3 [PMID 11972053, 19341753, 32406909]; CPEB4 [PMID 11972053, 19341753, 32406909]; CPLANE1 [PMID 11972053, 19341753, 32406909]; CPNE1 [PMID 15336539, 16968895, 19100828, 23563754, 25953102, 26598702]; CPNE6 [PMID 15336539, 16968895, 19100828, 23563754, 25953102, 26598702]; CPS1 [PMID 11972053, 19341753, 32406909]; CPSF1 [PMID 11972053, 19341753, 32406909]; CPSF2 [PMID 11972053, 19341753, 32406909]; CPSF3 [PMID 11972053, 19341753, 32406909]; CRABP1 [PMID 15336539, 16968895, 19100828, 23563754, 25953102, 26598702]; CRAMP1 [PMID 11972053, 19341753, 32406909]; CRBN [PMID 15336539, 16968895, 19100828, 23563754, 25953102, 26598702].
AQP9 changes the state of CREB1 [PMID 11972053, 19341753, 32406909]; CREB3L2 [PMID 11972053, 19341753, 32406909]; CREB5 [PMID 11972053, 19341753, 32406909]; CREBBP [PMID 11972053, 15336539, 16968895, 18822310, 19100828, 19341753 and 5 more]; CREBRF [PMID 11972053, 19341753, 32406909]; CRIP1 [PMID 15336539, 16968895, 19100828, 23563754, 25953102, 26598702]; CRIP2 [PMID 11972053, 19341753, 32406909]; CRIPT [PMID 11972053, 19341753, 32406909]; CRLF3 [PMID 15336539, 16968895, 19100828, 23563754, 25953102, 26598702]; CRYGN [PMID 15336539, 16968895, 19100828, 23563754, 25953102, 26598702]; CRYL1 [PMID 11972053, 19341753, 32406909]; CRYZL1 [PMID 11972053, 19341753, 32406909]; CSE1L [PMID 11972053, 19341753, 32406909]; CSNK1E [PMID 11972053, 19341753, 29109149]; CSNK1G3 [PMID 11972053, 19341753, 32406909]; CSNK2B [PMID 11972053, 19341753, 32406909]; CSRNP3 [PMID 11972053, 19341753, 32406909]; CSRP2 [PMID 11972053, 19341753, 32406909]; CSTF1 [PMID 11972053, 19341753, 32406909]; CTBP1 [PMID 15336539, 16968895, 19100828, 23563754, 25953102, 26598702]; CTBP2 [PMID 11972053, 19341753, 32406909]; CTCF [PMID 11972053, 19341753, 32406909]; CTDSPL2 [PMID 11972053, 19341753, 32406909]; CTF1 [PMID 15336539, 16968895, 19100828, 23563754, 25953102, 26598702]; CTH [PMID 15336539, 16968895, 19100828, 23563754, 25953102, 26598702].
AQP9 changes the state of CTNNB1 [PMID 11972053, 12181429, 15336539, 16968895, 19100828, 19341753 and 3 more]; CTSL [PMID 15336539, 16968895, 19100828, 23563754, 25953102, 26598702]; CTTNBP2NL [PMID 11972053, 19341753, 32406909]; CUEDC2 [PMID 11972053, 19341753, 32406909]; CUL2 [PMID 11972053, 19341753, 32406909]; CUL3 [PMID 11972053, 19341753, 32406909]; CUL5 [PMID 11972053, 19341753, 32406909]; CUL9 [PMID 11972053, 19341753, 32406909]; CUX1 [PMID 11972053, 19341753, 32406909]; CWC22 [PMID 11972053, 19341753, 32406909]; CWC27 [PMID 11972053, 19341753, 32406909]; CWF19L1 [PMID 11972053, 19341753, 32406909]; CXCL8 [PMID 11972053, 15336539, 16968895, 19100828, 19341753, 21777978 and 6 more]; CYC1 [PMID 11972053, 19341753, 32406909]; CYCS [PMID 11972053, 15336539, 15665116, 16968895, 17553788, 18359480 and 5 more]; CYFIP1 [PMID 11972053, 19341753, 32406909]; CYGB [PMID 15336539, 16968895, 19100828, 23563754, 25953102, 26598702]; CYP26B1 [PMID 11972053, 19341753, 32406909]; CYP2D6 [PMID 15336539, 16968895, 19100828, 23563754, 25953102, 26598702]; CYP3A43 [PMID 15336539, 16968895, 19100828, 23563754, 25953102, 26598702]; CYSTM1 [PMID 11972053, 19341753, 32406909]; CYTH3 [PMID 11972053, 19341753, 32406909]; CYTL1 [PMID 15336539, 15761015, 16968895, 19100828, 23563754, 25953102]; CYTOR [PMID 11972053, 19341753, 32406909]; CZIB [PMID 15336539, 16968895, 19100828, 23563754, 25953102, 26598702].